Organism: Mammalia
Source: CORUM 5.0

Subunits:
- Cubn
- Lrp1
- PID1

Complex: Cubn-Lrp1-PID1 complex